Reaction: UDP-N-acetyl-D-glucosamine + [Skp1-protein]-trans-4-hydroxy-L-proline <-> UDP + [Skp1-protein]-O-(N-acetyl-D-glucosaminyl)-trans-4-hydroxy-L-proline (SABIO-RK)

Dictyostelium discoideum: [Skp1-protein]-hydroxyproline N-acetylglucosaminyltransferase (EC 2.4.1.229).
  UDP-N-acetyl-D-glucosamine + [Skp1-protein]-trans-4-hydroxy-L-proline => [Skp1-protein]-O-(N-acetyl-D-glucosaminyl)-trans-4-hydroxy-L-proline + UDP; rate law Michaelis-Menten; pH 7.8, 30 °C; Km(UDP-N-acetyl-D-glucosamine) 1.6e-07 M, concentration([Skp1-protein]-trans-4-hydroxy-L-proline) 1e-06 M, Vmax 2.222e-09 mol s^-1 g^-1, concentration(UDP-N-acetyl-D-glucosamine) 0 to 7e-07 M, concentration(Mg2+) 0.005 M
  UDP-N-acetyl-D-glucosamine + [Skp1-protein]-trans-4-hydroxy-L-proline => [Skp1-protein]-O-(N-acetyl-D-glucosaminyl)-trans-4-hydroxy-L-proline + UDP; rate law Michaelis-Menten; pH 7.8, 30 °C; Km([Skp1-protein]-trans-4-hydroxy-L-proline) 5.6e-07 M, concentration([Skp1-protein]-trans-4-hydroxy-L-proline) 0 to 1.6e-06 M, concentration(Mg2+) 0.005 M, concentration(UDP-N-acetyl-D-glucosamine) 6.6e-07 M, Vmax 3.5e-09 mol s^-1 g^-1
Dictyostelium discoideum: [Skp1-protein]-hydroxyproline N-acetylglucosaminyltransferase (EC 2.4.1.229), gnt1 (Q8T1C6). Source: Identification of a UDP-GlcNAc:Skp1-hydroxyproline GlcNAc-transferase in the cytoplasm of Dictyostelium (PMID 10593934).
  [Skp1-protein]-trans-4-hydroxy-L-proline + UDP-N-acetyl-D-glucosamine => UDP + [Skp1-protein]-O-(N-acetyl-D-glucosaminyl)-trans-4-hydroxy-L-proline; cofactor Mg2+; rate law Michaelis-Menten; pH 7.8, 30 °C; concentration(Mg2+) 0.005 M, concentration(UDP-N-acetyl-D-glucosamine) 6.6e-07 M, Km([Skp1-protein]-trans-4-hydroxy-L-proline) 0.0016 M, concentration([Skp1-protein]-trans-4-hydroxy-L-proline) 0 to 1.5e-06 M, Vmax 1.167e-09 mol s^-1 g^-1